One subsystem of Smallbone2013 - Yeast metabolic model with modular rate law, merged with Pritchard 2002 (BioModels BIOMD0000000473), a genome-scale metabolic model of Saccharomyces cerevisiae S288C: 3 reactions.
The model assigns no subsystems; reactions are grouped by the KEGG pathway of their KEGG reaction, so a group may be only a fragment of its pathway.

1. phosphomannomutase
   D-mannose 6-phosphate <=> D-mannose 1-phosphate  (cell)
   KEGG R01818

2. mannose-1-phosphate guanylyltransferase
   D-mannose 1-phosphate + GTP <=> diphosphate + GDP-alpha-D-mannose  (cell)
   KEGG R00885

3. UTP-glucose-1-phosphate uridylyltransferase
   D-glucose 1-phosphate + UTP <=> diphosphate + UDP-D-glucose  (cell)
   KEGG R00289

Subsystem: Amino sugar and nucleotide sugar metabolism